5alpha-Androstan-3beta,17beta-diol (cpd09234) in ModelSEED biochemistry

formula C19H32O2, charge 0, mass 292.0; SMILES C[C@]12CC[C@H](O)C[C@@H]1CC[C@@H]1[C@@H]2CC[C@]2(C)[C@@H](O)CC[C@@H]12; InChIKey CBMYJHIOYJEBSB-YSZCXEEOSA-N

Synonyms: (3beta,5alpha,17beta)-androstane-3,17-diol; 3beta,17beta-dihydroxy-5alpha-androstane; 5-ALPHA-ANDROSTANE-3-BETA,17BETA-DIOL; 5-alpha-androstan-3beta,17beta-diol; 5alpha-androstane-3beta,17beta-diol

KEGG C12525; MetaCyc ALPHA-ANDROSTAN-3BETA17BETA-DIOL; ChEBI 18329

Formed in:
- NADPH + H+ + Epiandrosterone <=> NADP + 5alpha-Androstan-3beta,17beta-diol (rxn53509)
Consumed in:
- NADP + 5alpha-Androstan-3beta,17beta-diol <=> NADPH + H+ + Androstanolone (rxn03017, EC 1.1.1.210)
- NAD + 5alpha-Androstan-3beta,17beta-diol <=> NADH + H+ + Androstanolone (rxn51499)
- O2 + 5alpha-Androstan-3beta,17beta-diol + reduced [NADPH--hemoprotein reductase] <=> H2O + H+ + 5alpha-androstane-3beta,6alpha,17beta-triol + oxidized [NADPH--hemoprotein reductase] (rxn52231)